A KEGG ortholog group

[Reactions catalysed]
(6E)-8-Hydroxygeraniol + 2 NADP+ <=> (6E)-8-Oxogeranial + 2 NADPH + 2 H+ (R08499)

[Pathways]
Monoterpenoid biosynthesis (map00902)
Metabolic pathways (map01100)
Biosynthesis of secondary metabolites (map01110)

[Functional classification]
Enzymes > 1. Oxidoreductases > 1.1  Acting on the CH-OH group of donors > 1.1.1  With NAD+ or NADP+ as acceptor > 1.1.1.324  this ortholog

The ortholog described above: 8-hydroxygeraniol dehydrogenase
KEGG ortholog K23232
EC: 1.1.1.324

[Cross-references]
GO: 0102311

[References]
Krithika R et al. Characterization of 10-hydroxygeraniol dehydrogenase from Catharanthus roseus reveals cascaded enzymatic activity in iridoid biosynthesis. Sci Rep 5:8258 (2015) doi:10.1038/srep08258
